RBM8A (Homo sapiens): relations recorded in PhosphoSitePlus

RBM8A has its phosphorylation controlled by AKT1 [PMID 16100109, 17081983, 20068231, 21406692, 24522204, 25349214]; SRPK1 [PMID 16100109, 17081983, 20068231, 21406692, 24522204, 25349214].